Organism: Staphylococcus aureus (strain bovine RF122 / ET3-1)

Sub-pathway: D-galactose 6-phosphate and beta-D-glucose from lactose 6-phosphate
Step 1 of 1: 6-phospho-beta-galactosidase, gene lacG (SAB2070c), UniProt Q2YYJ9, EC 3.2.1.85
  a 6-phospho-beta-D-galactoside + H2O = D-galactose 6-phosphate + an alcohol [RHEA:24568]
  Evidence for the pathway: by sequence model

Pathway: lactose degradation (carbohydrate metabolism) in Staphylococcus aureus (strain bovine RF122 / ET3-1).
